Pathway figure: Integration of Endothelial Protease-activated Receptor-1 Inflammatory Signaling by Ubiquitin
Paper: Integration of Endothelial Protease-activated Receptor-1 Inflammatory Signaling by Ubiquitin. Neil J. Grimsey, et al. Curr Opin Hematol. ;23(3):274-279. PMC4978167, Fig. 1
Candidate Homo sapiens genes, from OCR of the figure and alias matching: TH, RHOA, RHO

Caption: Activation of PAR1 by α-thrombin (α-Th) promotes rapid coupling to heterotrimeric Gαq and Gα12/13 proteins comprised of α and βγ subunits. PAR1 coupling to Gαq activates phospholipase C beta (PLC-β), which catalyzes the hydrolysis of phosphatidylinositol 4,5-bisphosphate (PIP2) generating inositol-1,4,5 triphosphate (IP3) and diacylglycerol (DAG). IP3 triggers release of intracellular Ca2+, which activates calcium/calmodulin (CaM) resulting in the activation of myosin light chain kinase (MLCK). MLCK phosphorylates MLC promoting MLC interaction with F-actin, resulting in stress fiber formation and cell contraction, which facilitates endothelial barrier disruption. The activation of protein kinase C delta (PKC-δ) is mediated by DAG and Ca2+, which phosphorylates Rho-GDP guanine nucleotide dissociation inhibitor (GDI) and thereby increases the stability of active RhoA bound to GTP. PAR1 coupling to Gα12/13 activates Rho GTP exchange factors (GEFs) to activate RhoA, which promotes Rho kinase phosphorylation of MLC phosphatase (P’tase) and thereby prevents MLC dephosphorylation and enhances endothelial barrier permeability. Thrombin-stimulation also promotes activation of p38 MAP kinase, which promotes endothelial barrier disruption through a poorly characterized pathway mediated by caldesmon and stress fiber formation that appears to be independent MLC phosphorylation.
